mothers against decapentaplegic homolog 7
KEGG ortholog K19631
Symbol: SMAD7

Pathways:
* TGF-beta signaling pathway (map04350)
* Hippo signaling pathway (map04390)

Diseases:
* Colorectal cancer (H00020)

Genes in model organisms:
* Homo sapiens (human): SMAD7
* Mus musculus (house mouse): Smad7
* Rattus norvegicus (rat): Smad7
* Danio rerio (zebrafish): smad7

Cross-references:
* GO: 0070411

References:
* Shi W et al. GADD34-PP1c recruited by Smad7 dephosphorylates TGFbeta type I receptor. J Cell Biol 164:291-300 (2004) doi:10.1083/jcb.200307151
